Phenyl glycidyl ether
KEGG compound C19291

## Properties
* Formula: C9H10O2
* Exact mass: 150.0681
* Mol weight: 150.17

## Cross-references
* CAS: 122-60-1
* PubChem: 124489963
* ChEBI: 82367
